Endoribonuclease ZC3H12A (gene ZC3H12A, UniProt Q5D1E8, HMDBP13852); also called Monocyte chemotactic protein-induced protein 1, Regnase-1, Zinc finger CCCH domain-containing protein 12A, MCP-induced protein 1, MCPIP-1, Reg1

Organism: Homo sapiens
EC: 3.1.-.-
Specific function: Endoribonuclease involved in various biological functions such as cellular inflammatory response and immune homeostasis, glial differentiation of neuroprogenitor cells, cell death of cardiomyocytes, adipogenesis and angiogenesis. Functions as an endoribonuclease involved in mRNA decay (PubMed:19909337). Modulates the inflammatory response by promoting the degradation of a set of translationally active cytokine-induced inflammation-related mRNAs, such as IL6 and IL12B, during the early phase of inflammation (PubMed:26320658). Prevents aberrant T-cell-mediated immune reaction by degradation of multiple mRNAs controlling T-cell activation, such as those encoding cytokines (IL6 and IL2), cell surface receptors (ICOS, TNFRSF4 and TNFR2) and transcription factor (REL) (By similarity). Inhibits cooperatively with ZC3H12A the differentiation of helper T cells Th17 in lungs. They repress target mRNA encoding the Th17 cell-promoting factors IL6, ICOS, REL, IRF4, NFKBID and NFKBIZ. The cooperation requires RNA-binding by RC3H1 and the nuclease activity of ZC3H12A (By similarity). Together with RC3H1, destabilizes TNFRSF4/OX40 mRNA by binding to the conserved stem loop structure in its 3'UTR (By similarity). Self regulates by destabilizing its own mRNA (By similarity). Cleaves mRNA harboring a stem-loop (SL), often located in their 3'-UTRs, during the early phase of inflammation in a helicase UPF1-dependent manner (PubMed:19909337, PubMed:26320658, PubMed:26134560, PubMed:22561375). Plays a role in the inhibition of microRNAs (miRNAs) biogenesis (PubMed:22055188). Cleaves the terminal loop of a set of precursor miRNAs (pre-miRNAs) important for the regulation of the inflammatory response leading to their degradation, and thus preventing the biosynthesis of mature miRNAs (PubMed:22055188). Plays also a role in promoting angiogenesis in response to inflammatory cytokines by inhibiting the production of antiangiogenic microRNAs via its anti-dicer RNase activity (PubMed:24048733). Affects the overall ubiquitination of cellular proteins (By similarity). Positively regulates deubiquitinase activity promoting the cleavage at 'Lys-48'- and 'Lys-63'-linked polyubiquitin chains on TNF receptor-associated factors (TRAFs), preventing JNK and NF-kappa-B signaling pathway activation, and hence negatively regulating macrophage-mediated inflammatory response and immune homeostasis (By similarity). Induces also deubiquitination of the transcription factor HIF1A, probably leading to its stabilization and nuclear import, thereby positively regulating the expression of proangiogenic HIF1A-targeted genes (PubMed:24048733). Involved in a TANK-dependent negative feedback response to attenuate NF-kappaB activation through the deubiquitination of IKBKG or TRAF6 in response to interleukin-1-beta (IL1B) stimulation or upon DNA damage (PubMed:25861989). Prevents stress granule (SGs) formation and promotes macrophage apoptosis under stress conditions, including arsenite-induced oxidative stress, heat shock and energy deprivation (By similarity). Plays a role in the regulation of macrophage polarization; promotes IL4-induced polarization of macrophages M1 into anti-inflammatory M2 state (By similarity). May also act as a transcription factor that regulates the expression of multiple genes involved in inflammatory response, angiogenesis, adipogenesis and apoptosis (PubMed:16574901, PubMed:18364357). Functions as a positive regulator of glial differentiation of neuroprogenitor cells through an amyloid precursor protein (APP)-dependent signaling pathway (PubMed:19185603). Attenuates septic myocardial contractile dysfunction in response to lipopolysaccharide (LPS) by reducing I-kappa-B-kinase (IKK)-mediated NF-kappa-B activation, and hence myocardial proinflammatory cytokine production (By similarity).(Microbial infection) Binds to Japanese encephalitis virus (JEV) and Dengue virus (DEN) RNAs.(Microbial infection) Exhibits antiviral activity against HIV-1 in lymphocytes by decreasing the abundance of HIV-1 viral RNA species.
Domains: Regnase_1_C (PF18561), RNase_Zc3h12a (PF11977), UBA_6 (PF18039)

Associated metabolites:
Lipopolysaccharide

Gene Ontology:
Biological process: positive regulation of lipid storage; negative regulation by host of viral genome replication; 3'-UTR-mediated mRNA destabilization; negative regulation of cytokine production involved in inflammatory response; positive regulation of p38MAPK cascade; positive regulation of mRNA catabolic process; positive regulation of miRNA catabolic process; T cell receptor signaling pathway; negative regulation of interferon-gamma production; negative regulation of cardiac muscle contraction; protein deubiquitination; negative regulation of gene expression; negative regulation of protein phosphorylation; positive regulation of endothelial cell migration; positive regulation of protein import into nucleus; negative regulation of interleukin-1 beta production; negative regulation of I-kappaB kinase/NF-kappaB cascade; negative regulation of interleukin-6 production; immune response-activating signal transduction; RNA phosphodiester bond hydrolysis, endonucleolytic; RNA phosphodiester bond hydrolysis; positive regulation of protein deubiquitination; nuclear-transcribed mRNA catabolic process, endonucleolytic cleavage-dependent decay; negative regulation of T-helper 17 cell differentiation; negative regulation of production of miRNAs involved in gene silencing by miRNA; negative regulation of NIK/NF-kappaB signaling; negative regulation of muscle cell apoptotic process; negative regulation of macrophage activation; negative regulation of tumor necrosis factor production; cellular response to sodium arsenite; cellular response to ionomycin; cellular response to chemokine; cellular response to virus; positive regulation of autophagy; positive regulation of execution phase of apoptosis; positive regulation of reactive oxygen species metabolic process; cellular response to oxidative stress; apoptotic process; positive regulation of gene expression; response to DNA damage stimulus; angiogenesis; cellular response to lipopolysaccharide; nervous system development; negative regulation of NF-kappaB transcription factor activity; negative regulation of nitric oxide biosynthetic process; inflammatory response; positive regulation of cell death; cellular response to glucose starvation; cellular response to tumor necrosis factor; regulation of gene expression; cell differentiation; viral reproduction; protein oligomerization; positive regulation of fat cell differentiation; positive regulation of defense response to virus by host; cellular response to interleukin-1; positive regulation of angiogenesis; positive regulation of transcription from RNA polymerase II promoter; defense response to virus
Cellular component: cytoplasm; cytoskeleton; extrinsic component of endoplasmic reticulum membrane; cytoplasmic ribonucleoprotein granule; nucleus; nucleoplasm; protein-containing complex; cytoplasmic mRNA processing body; rough endoplasmic reticulum membrane; rough endoplasmic reticulum
Molecular function: DNA binding; RNA stem-loop binding; metal ion binding; mRNA binding; RNA binding; mRNA 3'-UTR binding; miRNA binding; chromatin binding; ribosome binding; ribonuclease activity; exoribonuclease activity; endoribonuclease activity; mRNA 3'-UTR AU-rich region binding

References:
PMID 14702039, PMID 15489334, PMID 16710414, PMID 23186163, PMID 16574901, PMID 18178554, PMID 18364357, PMID 19185603, PMID 19747262, PMID 19909337, PMID 20137095, PMID 22055188, PMID 22037600, PMID 23185455, PMID 23500036, PMID 23355615, PMID 24191027, PMID 26320658, PMID 26134560, PMID 22561375